MNXR145637: Maltodextrin phosphorylase (maltohexaose)

Reaction: alpha-maltohexaose (MNXM1093344) + phosphate (MNXM9) = alpha-maltopentaose (MNXM1104039) + alpha-D-glucose 1-phosphate (MNXM1364214)
Mass and charge balanced.
Compounds:
- alpha-maltohexaose (MNXM1093344; chebi:61953), C36H62O31, charge 0, SMILES OC[C@H]1O[C@H](O[C@H]2[C@H](O)[C@@H](O)[C@@H](O[C@H]3[C@H](O)[C@@H](O)[C@@H](O[C@H]4[C@H](O)[C@@H](O)[C@@H](O[C@H]5[C@H](O)[C@@H](O)[C@@H](O[C@H]6[C@H](O)[C@@H](O)[C@@H](O)O[C@@H]6CO)O[C@@H]5CO)O[C@@H]4CO)O[C@@H]3CO)O[C@@H]2CO)[C@H](O)[C@@H](O)[C@@H]1O
- phosphate (MNXM9; chebi:43474), HO4P, charge -2, SMILES [H]OP(=O)([O-])[O-]
- alpha-maltopentaose (MNXM1104039; chebi:61952), C30H52O26, charge 0, SMILES OC[C@H]1O[C@H](O[C@H]2[C@H](O)[C@@H](O)[C@@H](O[C@H]3[C@H](O)[C@@H](O)[C@@H](O[C@H]4[C@H](O)[C@@H](O)[C@@H](O[C@H]5[C@H](O)[C@@H](O)[C@@H](O)O[C@@H]5CO)O[C@@H]4CO)O[C@@H]3CO)O[C@@H]2CO)[C@H](O)[C@@H](O)[C@@H]1O
- alpha-D-glucose 1-phosphate (MNXM1364214; chebi:58601), C6H11O9P, charge -2, SMILES O=P([O-])([O-])O[C@H]1O[C@H](CO)[C@@H](O)[C@H](O)[C@H]1O
EC numbers: 2.4.1.1 (glycogen phosphorylase)

The same reaction in each source database:
- MetaCyc RXN-14285: maltohexaose + phosphate => maltopentaose + alpha-D-glucopyranose 1-phosphate
- Rhea 29683: alpha-maltohexaose + phosphate = alpha-maltopentaose + alpha-D-glucose 1-phosphate
- ModelSEED rxn08942 (Maltodextrin phosphorylase (maltohexaose); MLTP2): Phosphate + Maltohexaose = Glucose-1-phosphate + Maltopentaose
